A KEGG ortholog group

Functional classification:
  KEGG Orthology (KO) > Brite Hierarchies > Protein families: signaling and cellular processes > Transporters
  Transporters > Solute carrier family (SLC) > SLC2: Facilitative GLUT transporter
  Transporters > Major facilitator superfamily (MFS) > Sugar transporters > Sugar porter (SP) family

The ortholog described above: MFS transporter, SP family, solute carrier family 2 (facilitated glucose/fructose transporter), member 7
KEGG ortholog K12201
Symbol: SLC2A7, GLUT7

Genes in model organisms:
  Homo sapiens (human): SLC2A7
  Mus musculus (house mouse): Slc2a7
  Rattus norvegicus (rat): Slc2a7

Cross-references:
  GO: 0005351
  TC: 2.A.1.1.37

References:
  Li Q et al. Cloning and functional characterization of the human GLUT7 isoform SLC2A7 from the small intestine. Am J Physiol Gastrointest Liver Physiol 287:G236-42 (2004) doi:10.1152/ajpgi.00396.2003
  Manolescu A et al. Identification of a hydrophobic residue as a key determinant of fructose transport by the facilitative hexose transporter SLC2A7 (GLUT7). J Biol Chem 280:42978-83 (2005) doi:10.1074/jbc.M508678200
  Zhao FQ and Keating AF. Functional properties and genomics of glucose transporters. Curr Genomics 8:113-28 (2007) doi:10.2174/138920207780368187
  Wood IS and Trayhurn P. Glucose transporters (GLUT and SGLT): expanded families of sugar transport proteins. Br J Nutr 89:3-9 (2003) doi:10.1079/BJN2002763
